A compound

## Properties
- Formula: C21H32O5
- Exact mass: 364.2250
- Mol weight: 364.47

## Reactions
- this compound + NAD+ <=> 11beta,21-Dihydroxy-3,20-oxo-5beta-pregnan-18-al + NADH + H+ (R04835, EC 1.1.1.50)
- this compound + NADP+ <=> 11beta,21-Dihydroxy-3,20-oxo-5beta-pregnan-18-al + NADPH + H+ (R04836, EC 1.1.1.50)

## Pathways
- Steroid hormone biosynthesis (map00140)

## Classification
- Lipids > ST  Sterol lipids > ST02 Steroids > ST0203 C21 steroids (gluco/mineralocorticoids, progestogins) and derivatives

The compound described above: 3alpha,11beta,21-Trihydroxy-20-oxo-5beta-pregnan-18-al
KEGG compound C05474

## Cross-references
- PubChem: 7834
- ChEBI: 1684
- LIPIDMAPS: LMST02030197
- J-GLOBAL: J2.755.993J
